Text mining of the figure suggests these Homo sapiens genes: APC, GSK3B, CTNNB1, SMAD7, SMAD2, SMAD4, SMAD3, PTEN, MTOR, HIF1A, EGFR, TNF, TRADD, TRAF2, ELK1, MCL1, CCND2, CCND1, JAK2, STAT3

Caption: Signalling pathways involved in CRC metastasis. CRC metastasis is mediated by a complex network of signalling pathways, which include the Wnt/β-catenin signalling pathway, TGF-β/Smad pathway, phosphoinositide 3-kinase (PI3K)/phosphatase and tensin homologue (PTEN)/AKT pathway, KRAS-ERK signalling pathway, NF-κB signalling pathway, and JAK/STAT3 signalling pathway. These pathways lead to tumour anti-apoptosis, EMT, proliferation, and invasion.
Paper: Recent advances in the diagnostic and therapeutic roles of microRNAs in colorectal cancer progression and metastasis. Chen Liang, et al. Front Oncol. 2022;12:911856. PMC9607901, F3
Pathway figure: Recent advances in the diagnostic and therapeutic roles of microRNAs in colorectal cancer progression and metastasis
